Complex: GPR4-S1PR1 complex
Species: Homo sapiens
Database: CORUM
Functions: sphingosine-1-phosphate receptor signaling pathway; G protein-coupled receptor signaling pathway
Cell line: HEK293 cells
Purification: beta galactosidase complementation
Reference: PMID 17023202

Subunits (2):
- GPR4 (G protein-coupled receptor 4): G-protein coupled receptor 4
- S1PR1 (sphingosine-1-phosphate receptor 1): Sphingosine 1-phosphate receptor 1
